Organism: Mus musculus

Ligands in cell-cell communication lists:
1. Fcer2a: listed by CellChatDB v2, LIANA mouse consensus; CD23 signalling; cell-cell contact; PMID 7621072
2. Icam1 (Intercellular adhesion molecule 1): listed by CellChatDB v2, LIANA mouse consensus; ICAM signalling; cell-cell contact; PMID 16252253
3. Thy1 (Thy-1 membrane glycoprotein): listed by CellChatDB v2, LIANA mouse consensus; THY1 signalling; cell-cell contact; PMID 15850796
4. C3 (Complement C3): listed by CellChatDB v2; COMPLEMENT signalling; secreted signaling; PMID 16234578
5. Icam1|Icam4: listed by Baccin 2020; membrane ligand; curators' verdict: correct; PMID 16988024

Receptor: Itgax+Itgb2